Organism: Homo sapiens
Source: DisGeNet, disease

Members (6):
- CRH, HSD17B4, POMC, TSC1, TSC2, UPB1

Category: Cryptogenic Infantile Spasms